Organism: Homo sapiens

Regulation collected from pathway and interaction resources:
- E2F4 (Transcription factor E2F4) regulates transcription of [this gene product] [HTRIdb; PMID 17531812]

Intercellular roles and location: cell surface, intracellular, transmembrane

Target: ENTREP3
Identifier: P81408
Protein name: Protein ENTREP3